Organism: Escherichia coli K-12 MG1655
Location: Cell inner membrane; Peripheral membrane protein
General function: Involved in hydrogen ion transporting ATP synthase activity, rotational mechanism
Specific function: This protein is part of the stalk that links CF(0) to CF(1). It either transmits conformational changes from CF(0) to CF(1) or is implicated in proton conduction

Reactions
Adenosine diphosphate + Phosphate + 4 Hydrogen ion + ADP <=> Water + 3 Hydrogen ion + Adenosine triphosphate

Pathways
Oxidative phosphorylation (PW000919); purine nucleotides de novo biosynthesis (PW000910); purine nucleotides de novo biosynthesis 1435709748 (PW000960); purine nucleotides de novo biosynthesis 2 (PW002033)

Metabolites
Adenosine triphosphate; ADP; Hydrogen ion; Phosphate; Water

Gene Ontology
Component: cell part; macromolecular complex; membrane; plasma membrane; protein complex; proton-transporting ATP synthase complex, catalytic core F(1); proton-transporting two-sector ATPase complex, catalytic domain
Function: cation transmembrane transporter activity; hydrogen ion transmembrane transporter activity; hydrogen ion transporting ATP synthase activity, rotational mechanism; inorganic cation transmembrane transporter activity; ion transmembrane transporter activity; monovalent inorganic cation transmembrane transporter activity; substrate-specific transmembrane transporter activity; transmembrane transporter activity; transporter activity
Process: ATP biosynthetic process; ATP synthesis coupled proton transport; cellular nitrogen compound metabolic process; metabolic process; nitrogen compound metabolic process; nucleobase, nucleoside and nucleotide metabolic process; nucleobase, nucleoside, nucleotide and nucleic acid metabolic process; nucleoside phosphate metabolic process; nucleotide metabolic process; purine nucleoside triphosphate biosynthetic process; purine nucleotide biosynthetic process; purine nucleotide metabolic process; purine ribonucleoside triphosphate biosynthetic process

References
PMID 9278503, PMID 7686882, PMID 6272190, PMID 16738553, PMID 6301339, PMID 6458296, PMID 6278247, PMID 16079137, PMID 6395859, PMID 9164460

Protein: ATP synthase subunit delta (atpH, b3735, UniProt P0ABA4); also called ATP synthase F(1) sector subunit delta, F-type ATPase subunit delta, F-ATPase subunit delta